Nicotinate and Nicotinamide Metabolism
Source: PathBank, through Pathway Commons. Organism: Homo sapiens.
These relations were computed from reaction records, so a cited paper may support only one of the underlying steps.

Binary relations derived from the pathway's reactions:
- BST1 catalyses a step that precedes the step catalysed by ENPP1, NADK, NADSYN1, NNMT, PNP; NAMPT [PMID 16783377].
- ENPP1 catalyses a step that precedes the step catalysed by BST1, NADK, NADSYN1, NAMPT.
- NADK catalyses a step that precedes the step catalysed by BST1.
- NADSYN1 catalyses a step that precedes the step catalysed by ENPP1, NADK, NMNAT2, QPRT.
- NAMPT catalyses a step that precedes the step catalysed by BST1, ENPP1, NNMT, PNP.
- NMNAT2 catalyses a step that precedes the step catalysed by ENPP1, NAMPT, NUDT12; NADK [PMID 11594753, 12359228]; NADSYN1 [PMID 12359228, 12547821, 12574164, 14516279, 16118205, 17402747].
- NMRK1 catalyses a step that precedes the step catalysed by NMNAT2 [PMID 8809081, 10613898, 12359228, 14516279, 15137942, 16118205 and 4 more]; QPRT.
- NNMT catalyses a step that precedes the step catalysed by AOX1.
- NT5C2 catalyses a step that precedes the step catalysed by ENPP1, NAMPT; PNP [PMID 114517, 2159925, 2737800, 2848805, 6087295, 8450671 and 8 more].
- NUDT12 catalyses a step that precedes the step catalysed by ENPP1, NT5C2, QPRT.
- PNP catalyses a step that precedes the step catalysed by NT5C2.
- QPRT catalyses a step that precedes the step catalysed by NAMPT.
- water is consumed under control of BST1 [PMID 8527488, 10331643, 11866528, 16690024, 22822066]; ENPP1, NADSYN1, NUDT12.
- S-adenosyl-L-methionine is consumed under control of NNMT [PMID 8182091].
- ATP is consumed under control of NADK, NADSYN1.
- nicotinic acid D-ribonucleotide is consumed under control of NMNAT2 [PMID 12359228, 14516279, 16118205, 17402747]; NT5C2, QPRT.
- NAD(+) is consumed under control of BST1, ENPP1, NADK, NNT, NUDT12.
- Each of N-ribosylnicotinamide, phosphate(3-) is consumed under control of NT5C2.
- adenosine 5'-monophosphate is consumed under control of ENPP1.
- NMN zwitterion is consumed under control of ENPP1, NAMPT.
- NADPH is consumed under control of NNT.
- carbon dioxide is consumed under control of QPRT.
- 1-methylnicotinamide is consumed under control of AOX1.
- Each of ADP-D-ribose, NADP(+) is consumed under control of BST1.
- Each of Ribose-1-arsenate, phosphoric acid is consumed under control of PNP.
- 5-O-phosphono-alpha-D-ribofuranosyl diphosphate is consumed under control of NAMPT.
- nicotinamide is consumed under control of BST1; NAMPT [PMID 8289818, 16783377]; NNMT [PMID 1711890, 8182091, 8575745, 17641676, 24717514]; PNP [PMID 9030766, 14704851].
- L-glutamine is consumed under control of NADSYN1.
- deamido-NAD(+) is consumed under control of NADSYN1 [PMID 12547821]; NUDT12.
- diphosphate(4-) is consumed under control of NMNAT2, QPRT.
- D-ribosylnicotinic acid is consumed under control of NMRK1, PNP.
- water is used to produce ADP-D-ribose, L-glutamic acid, NAD(+), NMN zwitterion, diphosphate(4-); adenosine 5'-monophosphate [PMID 8955160, 9676430]; nicotinamide [PMID 8382685, 8394137, 8527488, 10331643, 11866528, 16690024 and 2 more].
- S-adenosyl-L-methionine is used to produce S-adenosyl-L-homocysteine [PMID 1528988, 1594447, 1847521, 1965190, 2001229, 2403362 and 29 more]; 1-methylnicotinamide [PMID 8182091].
- ATP is used to produce ADP, L-glutamic acid, NAD(+), NADP(+), adenosine 5'-monophosphate, diphosphate(4-).
- nicotinic acid D-ribonucleotide is used to produce 5-O-phosphono-alpha-D-ribofuranosyl diphosphate, D-ribosylnicotinic acid, quinolinic acid; deamido-NAD(+) [PMID 11248244, 11788603, 12359228, 12574164, 14516279, 16118205 and 1 more].
- NAD(+) is used to produce ADP, ADP-D-ribose, NADH, NADP(+), NMN zwitterion, adenosine 5'-monophosphate, nicotinamide.
- Each of N-ribosylnicotinamide, 5-O-phosphono-alpha-D-ribofuranosyl diphosphate, phosphate(3-) is used to produce NMN zwitterion.
- adenosine 5'-monophosphate is used to produce NAD(+), water.
- NMN zwitterion is used to produce 5-O-phosphono-alpha-D-ribofuranosyl diphosphate, NAD(+), nicotinamide, water.
- NADPH is used to produce NADH, NADP(+).
- carbon dioxide is used to produce 5-O-phosphono-alpha-D-ribofuranosyl diphosphate, quinolinic acid.
- 1-methylnicotinamide is used to produce N-methyl-4-pyridone-3-carboxamide, N-methyl-6-pyridone-3-carboxamide, hydrogen peroxide.
- ADP-D-ribose is used to produce NAD(+), NADP(+), water.
- Ribose-1-arsenate is used to produce N-ribosylnicotinamide.
- nicotinamide is used to produce NAD(+), NADP(+), NMN zwitterion, water; N-ribosylnicotinamide [PMID 9030766, 14704851]; S-adenosyl-L-homocysteine [PMID 8182091]; 1-methylnicotinamide [PMID 1711890, 8182091, 8575745, 17641676, 24717514].
- NADP(+) is used to produce ADP-D-ribose, nicotinamide.
- L-glutamine is used to produce L-glutamic acid, NAD(+), diphosphate(4-); adenosine 5'-monophosphate [PMID 911815, 1874447, 1998498, 2176490, 2564390, 2785919 and 25 more].
- deamido-NAD(+) is used to produce L-glutamic acid, NAD(+), diphosphate(4-), nicotinic acid D-ribonucleotide; adenosine 5'-monophosphate [PMID 11579996, 11946484].
- diphosphate(4-) is used to produce 5-O-phosphono-alpha-D-ribofuranosyl diphosphate, ATP, NMN zwitterion, quinolinic acid.
- phosphoric acid is used to produce alpha-D-ribose 1-phosphate, nicotinic acid.
- D-ribosylnicotinic acid is used to produce alpha-D-ribose 1-phosphate, nicotinic acid, nicotinic acid D-ribonucleotide.
- AOX1 controls production of hydrogen peroxide [PMID 43154, 6380540, 11050152, 11306106, 14709625, 22279051]; N-methyl-4-pyridone-3-carboxamide, N-methyl-6-pyridone-3-carboxamide.
- BST1 controls production of ADP-D-ribose, NAD(+), NADP(+), water; nicotinamide [PMID 8527488, 10331643, 11866528, 16690024, 22822066].
- ENPP1 controls production of NAD(+), NMN zwitterion, water; adenosine 5'-monophosphate [PMID 1315502].
- NADK controls production of ADP, NADP(+).
- NADSYN1 controls production of L-glutamic acid, NAD(+), adenosine 5'-monophosphate, diphosphate(4-).
- NAMPT controls production of 5-O-phosphono-alpha-D-ribofuranosyl diphosphate, NMN zwitterion, nicotinamide.
- NMNAT2 controls production of ATP, NMN zwitterion; deamido-NAD(+) [PMID 12359228, 12574164, 14516279, 16118205, 17402747].
- NMRK1 controls production of nicotinic acid D-ribonucleotide [PMID 10613898, 17914902, 19531469, 21504897].
- NNMT controls production of S-adenosyl-L-homocysteine [PMID 8182091]; 1-methylnicotinamide [PMID 1711890, 8182091, 8575745, 17641676, 24717514].
- NNT controls production of NADH, NADP(+).
- NT5C2 controls production of D-ribosylnicotinic acid, NMN zwitterion.
- NUDT12 controls production of NMN zwitterion, adenosine 5'-monophosphate, nicotinic acid D-ribonucleotide.
- PNP controls production of N-ribosylnicotinamide [PMID 9030766, 14704851]; alpha-D-ribose 1-phosphate, nicotinic acid.
- QPRT controls production of 5-O-phosphono-alpha-D-ribofuranosyl diphosphate, quinolinic acid.
- water reacts with ATP, L-glutamine, NAD(+), NADP(+), deamido-NAD(+).
- S-adenosyl-L-methionine reacts with nicotinamide [PMID 8182091].
- ATP reacts with L-glutamine, NAD(+), deamido-NAD(+).
- nicotinic acid D-ribonucleotide reacts with carbon dioxide, diphosphate(4-).
- NAD(+) reacts with NADPH.
- Each of N-ribosylnicotinamide, nicotinamide reacts with phosphate(3-).
- adenosine 5'-monophosphate reacts with NMN zwitterion.
- Each of NMN zwitterion, carbon dioxide reacts with diphosphate(4-).
- ADP-D-ribose reacts with nicotinamide, phosphate(3-).
- Each of Ribose-1-arsenate, 5-O-phosphono-alpha-D-ribofuranosyl diphosphate reacts with nicotinamide.
- L-glutamine reacts with deamido-NAD(+).
- phosphoric acid reacts with D-ribosylnicotinic acid.

Genes (14): AOX1, BST1, ENPP1, NADK, NADSYN1, NAMPT, NMNAT2, NMRK1, NNMT, NNT, NT5C2, NUDT12, PNP, QPRT
Small molecules (32): 1-methylnicotinamide; 5-O-phosphono-alpha-D-ribofuranosyl diphosphate; ADP; ADP-D-ribose; ATP; D-ribosylnicotinic acid; L-glutamic acid; L-glutamine; N-methyl-4-pyridone-3-carboxamide; N-methyl-6-pyridone-3-carboxamide; N-ribosylnicotinamide; NAD(+); NADH; NADP(+); NADPH; NMN zwitterion; Ribose-1-arsenate; S-adenosyl-L-homocysteine; S-adenosyl-L-methionine; adenosine 5'-monophosphate; alpha-D-ribose 1-phosphate; carbon dioxide; deamido-NAD(+); diphosphate(4-); hydrogen peroxide; nicotinamide; nicotinic acid; nicotinic acid D-ribonucleotide; phosphate(3-); phosphoric acid; quinolinic acid; water